Organism: Homo sapiens
Source: HGNC, mainclass

Members (24):
AANAT, ELP3, GNPNAT1, KAT14, KAT2A, KAT2B, NAA10, NAA11, NAA20, NAA30, NAA40, NAA50, NAA60, NAA80, NAGS, NAT10, NAT14, NAT16, NAT8, NAT8L, NAT9, SAT1, SAT2, SATL1

Category: GCN5 related N-acetyltransferases